# Ackermannviridae DNA helicase
KEGG ortholog K26844

[Functional classification]
- KEGG Orthology (KO) > Not Included in Pathway or Brite > Unclassified: genetic information processing > Viral proteins
